RHEA:59592: carnosine synthase

Enzyme classification: EC 6.3.2.11, carnosine synthase
Equation: beta-alanine + L-arginine + ATP = beta-alanyl-L-arginine + ADP + phosphate + H(+)
Left side:
- beta-alanine [β-alanine zwitterion]: CHEBI:57966; formula C3H7NO2, charge 0; SMILES [NH3+]CCC(=O)[O-]
- L-arginine [L-argininium(1+)]: CHEBI:32682; formula C6H15N4O2, charge 1; SMILES NC(=[NH2+])NCCC[C@H]([NH3+])C(=O)[O-]
- ATP [ATP(4−)]: CHEBI:30616; formula C10H12N5O13P3, charge -4; SMILES Nc1ncnc2c1ncn2[C@@H]1O[C@H](COP(=O)([O-])OP(=O)([O-])OP(=O)([O-])[O-])[C@@H](O)[C@H]1O
Right side:
- beta-alanyl-L-arginine [β-alanyl-L-argininium]: CHEBI:143157; formula C9H20N5O3, charge 1; SMILES NC(=[NH2+])NCCC[C@H](NC(=O)CC[NH3+])C(=O)[O-]
- ADP [ADP(3−)]: CHEBI:456216; formula C10H12N5O10P2, charge -3; SMILES Nc1ncnc2c1ncn2[C@@H]1O[C@H](COP(=O)([O-])OP(=O)([O-])[O-])[C@@H](O)[C@H]1O
- phosphate [hydrogenphosphate]: CHEBI:43474; formula HO4P, charge -2; SMILES O=P([O-])([O-])O
- H(+) [hydron]: CHEBI:15378; formula H, charge 1; SMILES [H+]
Reaction SMILES (left to right): [NH3+]CCC(=O)[O-].NC(=[NH2+])NCCC[C@H]([NH3+])C(=O)[O-].NC1=NC=NC2=C1N=CN2[C@@H]1O[C@H](COP(=O)([O-])OP(=O)([O-])OP(=O)([O-])[O-])[C@@H](O)[C@H]1O>>NC(=[NH2+])NCCC[C@H](NC(=O)CC[NH3+])C(=O)[O-].NC1=NC=NC2=C1N=CN2[C@@H]1O[C@H](COP(=O)([O-])OP(=O)([O-])[O-])[C@@H](O)[C@H]1O.O=P([O-])([O-])O.[H+]
Status: approved, chemically balanced.
Gene Ontology function: GO:0047730 carnosine synthase activity
Cross-references: KEGG R00912
Comment: Side reaction of carnosine synthase

Literature: PMID:29484990, PMID:20097752
